Organism: Homo sapiens

Regulation collected from pathway and interaction resources:
ATM (Serine-protein kinase ATM) acts on [this gene product] [SPIKE; PMID 17525332]
RIMBP2 (RIMS-binding protein 2) inhibits [this gene product] [SIGNOR; PMID 11988172]
RIMBP3 (RIMS-binding protein 3A) inhibits [this gene product] [SIGNOR; PMID 11988172]
RIMBP3B (RIMS-binding protein 3B) inhibits [this gene product] [SIGNOR; PMID 11988172]
RIMBP3C (RIMS-binding protein 3C) inhibits [this gene product] [SIGNOR; PMID 11988172]
TSPOAP1 (Peripheral-type benzodiazepine receptor-associated protein 1) inhibits [this gene product] [SIGNOR; PMID 11988172]
Binding partners, no direction known: YWHAG [HINT, IntAct; PMID 33961781, 32814053]

Intercellular roles and location: extracellular, intracellular

Target: RIMS3
Identifier: Q9UJD0
Protein name: Regulating synaptic membrane exocytosis protein 3